MNXR159439: Lysylphosphatidyl glycerol synthetase

Reaction: 1 lysyl phosphatidyl glycerol lactis specific + 100 a tRNALys = Phospatidylglycerol Lactis specific + 100 L-Lysine-tRNA (Lys)
Not balanced or not checked.

The same reaction in each source database:
- BiGG LPGS_LLA (Lysylphosphatidyl glycerol synthetase): TRNA(Lys) + 0.01 1 lysyl phosphatidyl glycerol  lactis specific = L-Lysine-tRNA (Lys) + 0.01 Phospatidylglycerol  Lactis specific
